SBML model, repository albertoHdzE/CausalBool: ginsim_default_Flochlay_SeaUrchin_DV_model


Species
- Nodal_In: levels 0-3; fixed. Nodal now has 2 levels in order to better represent the decreasing in this morphogen between the Ventral zone (where it is produced) and the Ciliary/Dorsal zones (where it difuses). See Nodal (output)
- Lefty_In: levels 0-1; fixed. Lefty represses Nodal when it is present at low level of expression (in the ciliary region in WT). At high dose of Nodal (Nodal:2 in ventral region after specification), lefty cannot repress it. See Lefty (output)
- Panda: levels 0-1; fixed. In the early stage, Panda constrains Nodal expression. In a Panda KO, Nodal is expressed everywhere in the early stage. Haillot E, Molina MD, Lapraz F, Lepage T (2015) The Maternal Maverick/GDF15-like TGF-β Ligand Panda Directs Dorsal-Ventral Axis Formation by Restricting Nodal Expression in the Sea Urchin Embryo. PLOS Biology 13(9): e1002247. https://doi.org/10.1371/journal.pbio.1002247
- Bmp2_4_In: levels 0-2; fixed. See bmp2-4 (output)
- Chordin_In: levels 0-2; fixed. See chordin (output)
- Tolloid_In: levels 0-1; fixed. Tolloid (BMP1). Protease. Activity required at the dorsal area, but expressed ubiquitously at an early stage. Degrades Chordin which inhibits Alk1/2/3/6 signalling. Represented by a direct positive activation by tolloid onto ALK1/2/3/6, but remember that it acts on Chordin. Lapraz F, Besnardeau L, Lepage T (2009) Patterning of the Dorsal-Ventral Axis in Echinoderms: Insights into the Evolution of the BMP-Chordin Signaling Network. PLOS Biology 7(11): e1000248. https://doi.org/10.1371/journal.pbio.1000248
- Admp1_In: levels 0-1; fixed. See admp1 (output)
- Admp2_Trans: levels 0-1. ADMP2 is produced by admp2 is not an input, allowing for simulations where it starts with being present (value 1) and then slowly fades away (tends to 0).
- Wnt_In: levels 0-1; fixed. Wnt is active in the vegetative pole. It induces Admp2 expression through the Frizzled receptor(s).
- Alk4_5_7: levels 0-2. ALK= Activin-like Kinases. Type I receptor of Nodal ligand. Have a serine-threonine kinase activity to activate Smad2-3. ALK function (active/inactive) depends on which from Lefty or Nodal gets the upper hand. WT suppose Lefty > Nodal. Massagué, J., and Chen, Y.-G. (2000). Controlling TGF-β signaling. Genes & Development 14, 627–644. #Alk takes a level 1 for expression in WT condition, but can reach a higher level of expression in case of an injection of Nodal #(simulated by overexpression). In this case, Alk is activated regardless of the presence of Lefty nor Panda.
- Smad2_3_4: levels 0-2. SMAD=combination of two homologous proteins SMA+MAD. Intracellular component that transduce Nodal signalling into the nucleus by being phosphorylated by active Alk receptors. May require several Smad, Co-Smad and Co-factors. Receptor substrate. Transcriptional regulator. Competes for Smad4 with Smad1/5/8. Massagué, J., and Chen, Y.-G. (2000). Controlling TGF-β signaling. Genes & Development 14, 627–644. #Smad is activated at level 1 in WT, but can reach a level 2 if the upstream cascade is overexpressed.
- Nodal: levels 0-2. Member of the TGF-beta family. Governs the specification of the Ventral region and activate the expression of the signalling cascade for the Dorsal region (repressed locally but also exported in the Dorsal region). Molina, M.D., de Crozé, N., Haillot, E., and Lepage, T. (2013). Nodal: Master And Commander Of The Dorsal-Ventral And Left-Right Axes In The Sea Urchin Embryo. Curr. Opin. Genet. Dev. 23, 445–453.
- Bmp2_4: levels 0-2. Member of the TGF-Beta family. Paracrine factor. Highly diffusible. Ligand. Gilbert, S.F. (2014). Developmental biology (Sunderland, MA, USA: Sinauer Associates, Inc., Publishers). # Bmp2-4 can takes four different levels in the input : # 0 if inactive # 1 if active at low level (requires admp1 to trigger Alk1_2_3_6) # 2 if active at high level (can trigger Alk1_2_3_6 without the help of admp1) # 3 if extremely activated (by injection of mRNA for example)
- Lefty: levels 0-1. Member of the TGFbeta family. Diffusible (faster than Nodal). Long range Nodal antagonist. Competitive binding to the receptors ActRIIA and ActRIIB. Monomeric. Feedback inhibitor of Nodal signalling. Reaction-diffusion mechanism. Saijoh, Y., Adachi, H., Sakuma, R., Yeo, C.-Y., Yashiro, K., Watanabe, M., Hashiguchi, H., Mochida, K., Ohishi, S., Kawabata, M., et al. (2000). Left–Right Asymmetric Expression of lefty2 and nodal Is Induced by a Signaling Pathway that Includes the Transcription Factor FAST2. Molecular Cell 5, 35–47. Sakuma, R., Ohnishi Yi, Y., Meno, C., Fujii, H., Juan, H., Takeuchi
- Chordin: levels 0-1. Paracrine factor. Antagonist of BMP. In extracellular space, binds directly to BMP2-4 by cysteine rich modules to prevents its complexing with the receptors. Complexing can be cleaved by metalloprotease Tolloid (Bmp1), freeing Bmp2/4 from Chordin in the dorsal area. Larraín, J., Bachiller, D., Lu, B., Agius, E., Piccolo, S., and De Robertis, E.M. (2000). BMP-binding modules in chordin: a model for signalling regulation in the extracellular space. Development 127, 821–830.
- Admp1: levels 0-1. ADMP=Anti-Dorsalizing morphogenis protein. Ligand part of the BMP family. ADMP1 is expressed on the ventral side (activated by Smad2), but repressed on the dorsal side (by Smad1) when signal from Bmp2/4 is sufficient (level 2). Morphogen/expander relationship between E=ADMP1 and M=BMP2/4. See Averbukh et al. (2014) for an example between dpp/pentagon. In BMP2/4 KO, ADMP1 cannot compensate. ADMP1 overexpression by RNA injection is only temporary. A strong but non-lasting effect is observed on Alk1/2/3/6. Inna Averbukh, Danny Ben-Zvi, Siddhartha Mishra, Naama Barkai (2014). Scaling morphogen gra
- Goosecoid: levels 0-1. Organizer gene. Transcriptional repressor. Homeobox gene. Angerer, L.M., Oleksyn, D.W., Levine, A.M., Li, X., Klein, W.H., and Angerer, R.C. (2001). Sea urchin goosecoid function links fate specification along the animal-vegetal and oral-aboral embryonic axes. Development 128, 4393–4404. Molina, M.D., de Crozé, N., Haillot, E., and Lepage, T. (2013). Nodal: master and commander of the dorsal–ventral and left–right axes in the sea urchin embryo. Current Opinion in Genetics & Development 23, 445–453.
- FoxA: levels 0-1. FOX=Forkhead Transcription Factor. Important in rendoderm and stomodeum specification. Oliveri, P., Walton, K.D., Davidson, E.H., and McClay, D.R. (2006). Repression of mesodermal fate by foxa, a key endoderm regulator of the sea urchin embryo. Development 133, 4173–4181. Tu, Q., Brown, C.T., Davidson, E.H., and Oliveri, P. (2006). Sea urchin Forkhead gene family: phylogeny and embryonic expression. Dev. Biol. 300, 49–62.
- Brachyury: levels 0-1. Transcription factor, T-box type. Acts during mesoderm specification. Gilbert, S.F. (2014). Developmental biology (Sunderland, MA, USA: Sinauer Associates, Inc., Publishers).
- onecut: symbol Onecut; levels 0-1. Protein containing a cut domain and an homeodomain. Trancriptional regulator. DNA binding by motif recognition. Nguyen, D.N., Rohrbaugh, M., and Lai, Z. (2000). The Drosophila homolog of Onecut homeodomain proteins is a neural-specific transcriptional activator with a potential role in regulating neural differentiation. Mech. Dev. 97, 57–72.
- FGFA: levels 0-1. Member of the FGF family. FGF= Fibroblast Growth Factors. Paracrine factors regulating cell proliferation and differenciation. Involved in the regulation of the morphogenesis of the skeleton. Rottinger, E., Saudemont, A., Duboc, V., Besnardeau, L., McClay, D., and Lepage, T. (2007). FGF signals guide migration of mesenchymal cells, control skeletal morphogenesis and regulate gastrulation during sea urchin development. Development 135, 353–365.
- Repressor_R1: levels 0-1. Unknown Repressor. Allow the indirect induction of brachyury and FoxA by the transcriptional repressor goosecoid. Molina, M.D., de Crozé, N., Haillot, E., and Lepage, T. (2013). Nodal: master and commander of the dorsal–ventral and left–right axes in the sea urchin embryo. Current Opinion in Genetics & Development 23, 445–453.
- Alk1_2_3_6: levels 0-2. ALK= Activin-like Kinases. Type I receptor of BMP ligand like bmp2-4 and amdp1. Have a serine-threonine kinase activity to activate Smad1-8. ALK function (active/inactive) depends on which from Chordin or bmp2-4 gets the upper hand. WT suppose Chordin > bmp2-4. ADMP1 is not sufficient alone to stimulate it. Massagué, J., and Chen, Y.-G. (2000). Controlling TGF-β signaling. Genes & Development 14, 627–644. # Alk is active at level 1 in WT situation, meaning bmp is present at high level or present with admp1. Also, if chordin is present, Alk is activated only of tolloid is degrading chordin. # A
- Smad1_4_5_8: levels 0-2. SMAD=combination of two homologous proteins SMA+MAD. Intracellular component that transduce BMP signalling into the nucleus by being phosphorylated by active Alk receptors. May require several Smad, Co-Smad and Co-factors. Receptor substrate. Transcriptional regulator. Competes for Smad4 with Smad2/3. Massagué, J., and Chen, Y.-G. (2000). Controlling TGF-β signaling. Genes & Development 14, 627–644. #Smad is activated at level 1 in WT, but can reach a level 2 if the upstream cascade is overexpressed. # Smad1_4_5_8 is activated in WT condition at level 2. In this case, it can activate the total
- Tbx2_3: levels 0-1. Codes for T-box proteins that regulate activity of other genes by binding to specific region of DNA. Transcription factor. Tbx2-3 governs EMT=Epithelial-Mesenchymal Transition. Gilbert, S.F. (2014). Developmental biology (Sunderland, MA, USA: Sinauer Associates, Inc., Publishers).
- Smad6: levels 0-1. Co-Smad. required by Smads to regulate transcription inside the nucleus. Massagué, J., and Chen, Y.-G. (2000). Controlling TGF-β signaling. Genes & Development 14, 627–644.
- IrxA: levels 0-1. Cluster of 3 Irx genes. IRX= Iroquoit Gene Family. Encodes homeoproteins. PLays a role in specification of territories and development of patterns. Act via protein-protein interaction Gómez-Skarmeta, J.L., and Modolell, J. (2002). Iroquois genes: genomic organization and function in vertebrate neural development. Current Opinion in Genetics & Development 12, 403–408.
- Admp2: levels 0-1. ADMP=Anti-Dorsalizing morphogenis protein. Ligand part of the BMP family. ADMP2 is expressed both in the border ectoderm (following Wnt signalling, propagating to the dorsal area, activating the dorsal pathway) and dorsally in a positive feedback loop down stream of BMP signalling. (Note: This is unusual, ADMP are in general repressed by BMP signalling). Gaviño, M.A., and Reddien, P.W. (2011). A Bmp/Admp Regulatory Circuit Controls Maintenance and Regeneration of Dorsal-Ventral Polarity in Planarians. Current Biology 21, 294–299.
- Frz: levels 0-1. Frizzled Receptor for Wnt ligands. Activates admp2 gene.
- Glypican5: levels 0-1
- Univin: levels 0-1

Logical rules
- Admp2_Trans: otherwise 0
- Alk4_5_7: level 1 if Nodal_In = 1 and Lefty_In = 0 and Panda = 0 and Univin = 1 or Nodal_In = 2 and Panda = 0 and Univin = 1; level 2 if Nodal_In = 3 and Univin = 1; otherwise 0
   inputs: Nodal_In (activates), Lefty_In (inhibits), Panda (inhibits), Univin (activates)
- Smad2_3_4: level 1 if Alk4_5_7 = 1 and Smad1_4_5_8 = 0 and Smad6 = 0; level 2 if Alk4_5_7 = 2; otherwise 0
   inputs: Alk4_5_7 (activates), Smad1_4_5_8 (inhibits), Smad6 (inhibits)
- Nodal: level 2 if Smad2_3_4 >= 1; otherwise 0
   inputs: Smad2_3_4 (activates)
- Bmp2_4: level 1 if Smad2_3_4 = 1; level 2 if Smad2_3_4 = 2; otherwise 0
   inputs: Smad2_3_4 (activates)
- Lefty: level 1 if Smad2_3_4 >= 1; otherwise 0
   inputs: Smad2_3_4 (activates)
- Chordin: level 1 if Smad2_3_4 >= 1; otherwise 0
   inputs: Smad2_3_4 (activates)
- Admp1: level 1 if Smad2_3_4 >= 1 and Smad1_4_5_8 = 0; otherwise 0
   inputs: Smad2_3_4 (activates), Smad1_4_5_8 (inhibits)
- Goosecoid: level 1 if Smad2_3_4 >= 1; otherwise 0
   inputs: Smad2_3_4 (activates)
- FoxA: level 1 if FoxA = 0 and Brachyury = 1 and Repressor_R1 = 0 or FoxA = 1 and Repressor_R1 = 0; otherwise 0
   inputs: FoxA (activates), Brachyury (activates), Repressor_R1 (inhibits)
- Brachyury: level 1 if FoxA = 0 and Repressor_R1 = 0 or FoxA = 1; otherwise 0
   inputs: FoxA (activates), Repressor_R1 (inhibits)
- onecut: level 1 if Smad2_3_4 = 0 and Goosecoid = 0 and IrxA = 0; otherwise 0
   inputs: Smad2_3_4 (inhibits), Goosecoid (inhibits), IrxA (inhibits)
- FGFA: level 1 if Smad2_3_4 = 0 and Smad1_4_5_8 <= 1; otherwise 0
   inputs: Smad2_3_4 (inhibits), Smad1_4_5_8 (inhibits)
- Repressor_R1: level 1 if Goosecoid = 0; otherwise 0
   inputs: Goosecoid (inhibits)
- Alk1_2_3_6: level 1 if Bmp2_4_In = 0 and Chordin_In = 0 and Admp2_Trans = 1 or Bmp2_4_In = 0 and Chordin_In = 1 and Tolloid_In = 1 and Admp2_Trans = 1 or Bmp2_4_In = 1 and Chordin_In = 0 and Admp1_In = 0 and Admp2_Trans = 1 or Bmp2_4_In = 1 and Chordin_In = 0 and Admp1_In = 1 or Bmp2_4_In = 1 and Chordin_In = 1 and Tolloid_In = 1 and Admp1_In = 0 and Admp2_Trans = 1 or Bmp2_4_In = 1 and Chordin_In = 1 and Tolloid_In = 1 and Admp1_In = 1; level 2 if Bmp2_4_In = 2 and Chordin_In <= 1; otherwise 0
   inputs: Bmp2_4_In (activates), Chordin_In (inhibits), Tolloid_In (activates), Admp1_In (activates), Admp2_Trans (activates)
- Smad1_4_5_8: level 1 if Smad2_3_4 = 2 and Alk1_2_3_6 = 2; level 2 if Smad2_3_4 = 0 and Alk1_2_3_6 >= 1 or Smad2_3_4 = 1 and Alk1_2_3_6 = 2; otherwise 0
   inputs: Smad2_3_4 (inhibits), Alk1_2_3_6 (activates)
- Tbx2_3: level 1 if Smad1_4_5_8 = 2; otherwise 0
   inputs: Smad1_4_5_8 (activates)
- Smad6: level 1 if Smad1_4_5_8 <= 1 and Tbx2_3 = 1 or Smad1_4_5_8 = 2; otherwise 0
   inputs: Smad1_4_5_8 (activates), Tbx2_3 (activates)
- IrxA: level 1 if Tbx2_3 = 1; otherwise 0
   inputs: Tbx2_3 (activates)
- Admp2: level 1 if Smad1_4_5_8 <= 1 and Frz = 1 or Smad1_4_5_8 = 2; otherwise 0
   inputs: Smad1_4_5_8 (activates), Frz (activates)
- Frz: level 1 if Wnt_In = 1; otherwise 0
   inputs: Wnt_In (activates)
- Glypican5: level 1 if Smad1_4_5_8 = 2; otherwise 0
   inputs: Smad1_4_5_8 (activates)
- Univin: level 1 if Smad1_4_5_8 <= 1; otherwise 0
   inputs: Smad1_4_5_8 (inhibits)